Alkaloid biosynthesis in Lupinus angustifolius (Narrow-leaved blue lupine)

Class: Alkaloid biosynthesis

Member: Tetrahydroanabasine acetyltransferase, gene TanjilG_21586, UniProt A0A4P1QUJ3, EC 2.3.1.-
  tetrahydroanabasine + acetyl-CoA => ammodendrine + CoA [RHEA:77475] PMID:37540741
  Function: Tetrahydroanabasine acetyltransferase involved in the accumulation of quinolizidine type antinutritional alkaloids (QAs) (PubMed:37540741). QAs impart a bitter taste to plants, acting as repellents and toxicants for herbivores and predators, and possess a variety of pharmacological effects, including sedative, anticonvulsant, anti-inflammatory, antiviral, antitumor, antipyretic, anti-hepatitis B, antifibrotic, antiallergic, antidiarrheal, analgesic and antimicrobial activities (PubMed:37540741). Mediates the conversion of tetrahydroanabasine into ammodendrine (PubMed:37540741).
  Evidence for the pathway: experimental (PMID:37540741)
